GPSM3
Type: protein
Organism: Homo sapiens
Identifier: Q9Y4H4
Protein name: G protein-signaling modulator 3

Curated causal relations that act on it:
- 14-3-3 (protein family: YWHAQ, YWHAB, SFN, YWHAG, YWHAE, YWHAZ, YWHAH) stabilizes GPSM3 by binding; target modified by phosphorylation:Ser35.
  Evidence (PMID 22843681; Homo sapiens, monocyte): Mutation of serine 35 completely abrogates the 14-3-3 interaction (e.g. Fig. 2, B–F), suggesting that phosphorylation of serine 35 is obligatory for 14-3-3 binding The GPSM3/14-3-3 interaction is seen to stabilize GPSM3 from degradation and also support the nuclear exclusion of both proteins.
- GSK3A (Glycogen synthase kinase-3 alpha) destabilizes GPSM3 by phosphorylation at Ser35 (STTRPWRsAPPSPPP).
  Evidence (PMID 22843681; Homo sapiens, monocyte): Co-immunoprecipitation of endogenous GPSM3 and 14-3-3 proteins from the human monocytic cell line THP-1 suggests basal phosphorylation of GPSM3 at serine 35 as potentially mediated by GSK3alpha. The GPSM3/14-3-3 interaction is seen to stabilize GPSM3 from degradation and also support the nuclear exclusion of both proteins.